Lipoate metabolism in Homo sapiens
Subsystem of Recon 2, a genome-scale metabolic model of Homo sapiens, version 2.04. It holds 2 reactions.

- Water + proton + lipoyllysine <=> L-lysinium(1+) + Lipoate in the cytosol. RE2459 (EC 3.1.1.13), no gene assigned. PMID 2502979.
- ATP + Lipoate <=> Diphosphate + lipoyl-AMP(1-) in the cytosol. RE1944 (EC 2.7.7.63, 6.3.1.20), no gene assigned. PMID 10103005.